nitrosoperoxycarbonate(1-) (Homo sapiens): relations recorded in Recon X
Pathway Commons derived these pairs by rule from the database's reactions. Any PMIDs belong to those reactions, and may not test the pair.

nitrosoperoxycarbonate(1-) is produced from peroxynitrite [PMID 8806753, 9425126].
nitrosoperoxycarbonate(1-) is used to produce peroxynitrite [PMID 9425126].